Organism: Vibrio angustum S14
Source: RegPrecise 3
Regulator type: RNA regulatory element
Size: 2 genes in 2 operons
Method: comparative genomics reconstruction; positions are relative to the first gene's start codon

Regulated operons:
Operon ykoY
  Element: ATCGCCTTGTTTTGG... at -381 (score 51.6)
  ykoY (VAS14_02281): Integral membrane protein TerC
Operon COG2119
  Element: TTAGCTTTCCTTTGG... at -148 (score 69.7)
  COG2119 (VAS14_22332): hypothetical protein

Regulon: yybP-ykoY regulon
Regulator family: RF00080
Regulog: yybP-ykoY - Vibrionales
